Organism: Escherichia coli K-12

Components:
1. dhaM (PEP-dependent dihydroxyacetone kinase, phosphoryl donor subunit DhaM, UniProt P37349)
2. dhaL (PEP-dependent dihydroxyacetone kinase, ADP-binding subunit DhaL, UniProt P76014), 2 copies
3. dhaK (PEP-dependent dihydroxyacetone kinase, dihydroxyacetone-binding subunit DhaK, UniProt P76015), 2 copies

EC: 2.7.1.121
Rhea reactions: RHEA:18381
PDB structures: 3pnl
Evidence: biological system reconstruction evidence based on inference from background scientific knowledge used in manual assertion (ECO:0005547)

Complex: Dha Kinase
Complex Portal accession: CPX-2634

Catalyses the phosphorylation of dihydroxyacetone (Dha) using phosphoenolpyruvate (PEP) as a phosphoryl donor. Dihydroxyacetone phosphate (Dha-P) is an intermediate for the synthesis of pyruvate. The E1 domain of DhaM catalyses the phosphoryl transfer from PEP to the small (9 kDa) soluble HPr (histidine-containing phosphoryl carrier protein) domain. Phosphorylated DhaM binds to ADP-bound DhaL and transiently phosphorylates the ADP. ATP-loaded DhaL associates with DhaK containing the Dha substrate covalently bound to His-218 through a hemiaminal bond. Coenzyme, ATP-bound DhaL transfers a phosphate to Dha yielding Dha-P.

Gene Ontology: carbohydrate phosphorylation (GO:0046835); glycerone kinase activity (GO:0004371); transferase complex (GO:1990234); phosphoenolpyruvate-glycerone phosphotransferase activity (GO:0047324)